Organism: Homo sapiens
Source: CORUM
Cell line: human blood serum
Purification: coimmunoprecipitation; mass spectrometry studies of complexes; pull down; western blot
Reference: PMID 34639003

Subunits (2):
- BCHE (butyrylcholinesterase): Cholinesterase
- HBB (hemoglobin subunit beta): Hemoglobin subunit beta

Complex: BCHE-HBB complex
Butyrylcholinesterase (BChE), an enzyme existing mainly as a glycosylated soluble tetramer, plays an important role in the metabolism of many drugs. Binding studies revealed that BChE interacts with a number of proteins in the human serum. Pull-down studies showed that probably all detected keratin and the immune system proteins bind non-specifically, while proteins, i.e., ApoA-I, clusterin, vitronectin, and serum albumin, seem to bind more specifically to BChE protein.
Functions: cholinesterase activity
Drugs: Tacrine was withdrawn from the market in 2013 due to its hepatotoxicity (PMID: 31311169).
